Pathway figure: Impaired Folate-Mediated One-Carbon Metabolism in Type 2 Diabetes, Late-Onset Alzheimer’s Disease and Long COVID
Paper: Impaired Folate-Mediated One-Carbon Metabolism in Type 2 Diabetes, Late-Onset Alzheimer’s Disease and Long COVID. Melvin R. Hayden, et al. Medicina (Kaunas). 2022 Jan;58(1):16. PMC8779539, F1
Automatic matches of the figure's words to Homo sapiens gene names (unchecked): HLA-DRB1, CBS, MTHFR
Automatic matches of the figure's words to Mus musculus gene names (unchecked): Cbs, thf, Mthfr, gs, Gs

Caption: Folate-Mediated One-Carbon Metabolism (FOCM). This figure illustrates both the folate and methionine interdependent cycles and supports the importance of the methyl donor S-adenosylmethionine (SAM) as well as demonstrating the importance of the essential B vitamins. Importantly, note that methionine and tetrahydrofolate (THF) are derived primarily through dietary intake to supply the methionine and folate cycles and that the enzyme methionine synthase (MS) and its essential cofactor vitamin B12 are placed in a central position of the interconnected folate and methionine cycles. FOCM comprises a network of interconnected folate-dependent metabolic pathways responsible for serine and glycine interconversion, de novo purine synthesis, de novo thymidylate synthesis and homocysteine remethylation to methionine as well as providing antioxidant defense via glutathione (GSH) production via the transsulfuration pathway. Note that the encircled methylenetetrahydrofolate reductase (MTHFR) enzyme plays and important role in the folate cycle. The most common genetic variant in MTHFR gene to date is the 677C > T polymorphism, which results in elevated levels of Hcy especially if there is deficient folate. Once Hcy is synthesized through multiple steps in the methionine cycle, it may then undergo remethylation to methionine or be eliminated through the transsulfuration pathway. Additionally, thymidylate synthase (TYMS) converts deoxyuridine monophosphate (dUMP) to deoxythymidine monophosphate (dTMP) (not shown) in a 5,10-methylene-THF-dependent reaction. Importantly, cystathionine beta synthase (CBS) and cystathionine gamma lyase (CSE-CGL) do not only contribute to generate GSH (antioxidant) in the transsulfuration pathway but also are important for endothelial cell generation of hydrogen sulfide (H2S), a known gaso-transmitter and vasodilator. Elevation of Hcy from the methionine cycle may result in hyperhomocysteinemia, which is an independent risk factor for cerebro-cardiovascular diseases, accelerated atherosclerosis, thromboembolism, hypoxemia and stroke. CBS = cystathionine-beta-synthase; GCS = glutamate cysteine ligase (gamma-glutamylcysteine synthetase); GS = glutathione synthase; GSH = glutathione; MTHFR = methylenetetrahydrofolate; MS = methionine synthase; THF = tetrahydrofolate.
